pinene synthase (UniProt Q6XDB5)

Organism: Picea sitchensis
Cofactors: Manganese, Potassium
EC: 4.2.3.119;4.2.3.120

Reactions catalysed:
Geranyl-PP => Pyrophosphate + (-)-α-Pinene
Geranyl-PP => (-)-β-Pinene + Pyrophosphate

Function:
Pinene synthase is an enzyme found in the chloroplast that synthesizes a mixture of two structural isomers of pinene ((-)-alpha-pinene and (-)-beta-pinene) from geranyl diphosphate at a 35:10 ratio. It is involved with defensive oleoresin formation in conifers in response to insect attack or other injury. It has several cofactor binding sites for the metal ions manganese and potassium.